Enzyme: CSF1R (colony stimulating factor 1 receptor)
Species: Homo sapiens
Database: iPTMnet

Substrates (phosphorylation sites) (1):
- CSF1R (colony stimulating factor 1 receptor): Y809 (HPRD); Y969 (neXtProt); Y561 (SIGNOR); Y699 (SIGNOR); Y708 (SIGNOR); Y723 (SIGNOR); Y809 (SIGNOR); Y969 (SIGNOR); Y546 (UniProt); Y699 (UniProt); Y708 (UniProt); Y723 (UniProt); Y809 (UniProt); PMID 1833648, 11850825, 15297464, 20489731, 19369195
